RHEA:46608: non-specific serine/threonine protein kinase (part 4 of 10)

- Drosophila melanogaster (Fruit fly): Pkn, Serine/threonine-protein kinase N (A1Z7T0); aPKC, Atypical protein kinase C (A1Z9X0; curator inference); CG31145, Extracellular serine/threonine protein CG31145 (A4VCL2; curator inference; PMID:22900076); Srpk79D, Serine-arginine protein kinase at 79D (M9MS50; by similarity); Wnk, Serine/threonine-protein kinase Wnk (M9PGC5; experimental; PMID:23797875, PMID:25086033); lok, Ovarian-specific serine/threonine-protein kinase Lok (O61267); p38b, Mitogen-activated protein kinase p38b (O61443); grp, Serine/threonine-protein kinase grp (O61661; by similarity); p38a, Mitogen-activated protein kinase p38a (O62618); dco, Discs overgrown protein kinase (O76324); SAK, Serine/threonine-protein kinase PLK4 (O97143); Pkc53E, Protein kinase C, brain isozyme (P05130); CkIIalpha, Casein kinase II subunit alpha (P08181; experimental; PMID:24615015); ninaC, Neither inactivation nor afterpotential protein C (P10676); Raf, Raf homolog serine/threonine-protein kinase Raf (P11346; by similarity); Pka-C1, cAMP-dependent protein kinase catalytic subunit 1 (P12370; curator inference; PMID:29473541); inaC, Protein kinase C, eye isozyme (P13677); Pkc98E, Protein kinase C (P13678); Pka-C2, cAMP-dependent protein kinase catalytic subunit 2 (P16911); Pka-C3, cAMP-dependent protein kinase catalytic subunit 3 (P16912); sgg, Protein kinase shaggy (P18431); Cdk1, Cyclin-dependent kinase 1 (P23572); Cdk2, Cyclin-dependent kinase 2 (P23573); fu, Serine/threonine-protein kinase fused (P23647); for, cGMP-dependent protein kinase, isozyme 2 forms cD5/T2 (P32023); rl, Mitogen-activated protein kinase ERK-A (P40417); Cdk5, Cyclin-dependent kinase 5 homolog (P48609); MAPk-Ak2, MAP kinase-activated protein kinase 2 (P49071); mnb, Serine/threonine-protein kinase minibrain (P49657); Doa, Serine/threonine-protein kinase Doa (P49762; experimental; PMID:8910305); Taf1, Transcription initiation factor TFIID subunit 1 (P51123); polo, Serine/threonine-protein kinase polo (P52304); fj, Extracellular serine/threonine protein kinase four-jointed (P54360; curator inference); CkIalpha, Casein kinase I isoform alpha (P54367); Pkcdelta, Putative protein kinase C delta type homolog (P83099); p38c, Putative mitogen-activated protein kinase 14C (P83100); Dyrk3, Putative dual specificity tyrosine-phosphorylation-regulated kinase 3 homolog (P83102); Haspin, Serine/threonine-protein kinase haspin homolog (P83103; curator inference; PMID:32750047); Takl1, Putative mitogen-activated protein kinase kinase kinase 7-like (P83104); bsk, Stress-activated protein kinase JNK (P92208); CaMKII, Calcium/calmodulin-dependent protein kinase type II alpha chain (Q00168); Pkg21D, cGMP-dependent protein kinase, isozyme 1 (Q03042); for, cGMP-dependent protein kinase, isozyme 2 forms cD4/T1/T3A/T3B (Q03043); pll, Serine/threonine-protein kinase pelle (Q05652; experimental; PMID:8440018); Tao, Serine/threonine-protein kinase Tao (Q0KHQ5; experimental; PMID:22075147, PMID:22075148); Drak, Death-associated protein kinase related (Q0KHT7); Pink1, Serine/threonine-protein kinase Pink1, mitochondrial (Q0KHV6; experimental; PMID:22645651, PMID:27906179); hep, Dual specificity mitogen-activated protein kinase kinase hemipterous (Q23977); CASK, Peripheral plasma membrane protein CASK (Q24210); Dsor1, Dual specificity mitogen-activated protein kinase kinase dSOR1 (Q24324); tefu, Serine/threonine-protein kinase ATM (Q5EAK6); nonC, Serine/threonine-protein kinase Smg1 (Q70PP2); ball, Nucleosomal histone kinase 1 (Q7KRY6; experimental; PMID:15078818); CG17528, Serine/threonine-protein kinase CG17528 (Q7PLI7; by similarity); Asator, Tau-tubulin kinase homolog Asator (Q8IMC6; by similarity); Akt, RAC serine/threonine-protein kinase (Q8INB9; experimental; PMID:7876156); LIMK1, LIM domain kinase 1 (Q8IR79; experimental; PMID:11027607); hpo, Serine/threonine-protein kinase hippo (Q8T0S6); slpr, Mitogen-activated protein kinase kinase kinase (Q95UN8; experimental; PMID:12676357); trc, Serine/threonine-protein kinase tricornered (Q9NBK5; experimental; PMID:15479641, PMID:32022690); Myt1, Membrane-associated tyrosine- and threonine-specific cdc2-inhibitory kinase (Q9NI63); PEK, Eukaryotic translation initiation factor 2-alpha kinase (Q9NIV1); Dyrk2, Dual specificity tyrosine-phosphorylation-regulated kinase 2 (Q9V3D5; experimental; PMID:12786602); JIL-1, Chromosomal serine/threonine-protein kinase JIL-1 (Q9V3I5; experimental; PMID:10445035); Tak1, Mitogen-activated protein kinase kinase kinase 7 (Q9V3Q6); wts, Serine/threonine-protein kinase Warts (Q9VA38); Pak, Serine/threonine-protein kinase Pak (Q9VI13; by similarity); CG5790, non-specific serine/threonine protein kinase (Q9VJ90; by sequence model); mTor, Serine/threonine-protein kinase mTor (Q9VK45); aurB, Aurora kinase B (Q9VKN7); meng, Serine/threonine-protein kinase meng-po (Q9VM90; experimental; PMID:29473541); Cdk12, Cyclin-dependent kinase 12 (Q9VP22; experimental; PMID:20952539); Pitslre, Serine/threonine-protein kinase PITSLRE (Q9VPC0); Cdk8, Cyclin-dependent kinase 8 (Q9VT57; curator inference; PMID:8730095); mbt, Serine/threonine-protein kinase PAK mbt (Q9VXE5; experimental; PMID:12490550); mei-41, Serine/threonine-protein kinase ATR (Q9VXG8); Ack, Activated Cdc42 kinase Ack (Q9VZI2; experimental; PMID:11773052); Pdk1, 3-phosphoinositide-dependent protein kinase 1 (Q9W0V1); gek, Serine/threonine-protein kinase Genghis Khan (Q9W1B0; experimental; PMID:9371783); Erk7, Extracellular signal-regulated kinase 7 (Q9W354); Cdc7, non-specific serine/threonine protein kinase Cdc7 (Q9W3Y1; experimental; PMID:25451925)
- Eimeria tenella (Coccidian parasite): Casein kinase I (Q6QNL9); PKG, cGMP-dependent protein kinase (Q8MMZ8; experimental; PMID:11834729, PMID:11897122, PMID:11914085)
- Enterococcus faecalis (strain ATCC 700802 / V583): ireK, Serine/threonine protein kinase IreK (Q820A8; experimental; PMID:24080657, PMID:34672600, PMID:37517789)
- Epstein-Barr virus (strain B95-8) (HHV-4) (Human herpesvirus 4): BGLF4, Serine/threonine-protein kinase BGLF4 (P13288; experimental; PMID:31291580)
- Escherichia coli (strain K12): yeaG, Serine/threonine kinase YeaG (P0ACY3; experimental; PMID:33889145); srkA, Stress response kinase A (P0C0K3; experimental; PMID:17302814); hipA, Serine/threonine-protein kinase toxin HipA (P23874; experimental; PMID:19150849)
- Gallus gallus (Chicken): MASTL, Serine/threonine-protein kinase greatwall (E1C2I2; by similarity); STK10, Serine/threonine-protein kinase 10 (F1NBT0); RAF1, RAF proto-oncogene serine/threonine-protein kinase (P05625; physiological direction left-to-right; by similarity); MOS, Serine/threonine-protein kinase mos (P10741); CDK1, Cyclin-dependent kinase 1 (P13863; by similarity); RPS6KA, Ribosomal protein S6 kinase 2 alpha (P18652); CSNK2A1, Casein kinase II subunit alpha (P21868; by similarity); Casein kinase II subunit alpha' (P21869); LIMK2, LIM domain kinase 2 (P53666; physiological direction left-to-right; by similarity); CSNK1A1, Casein kinase I isoform alpha (P67962); MAPK9, Mitogen-activated protein kinase 9 (P79996); BRAF, Serine/threonine-protein kinase B-raf (Q04982; by similarity); STK11, Serine/threonine-protein kinase STK11 (Q0GGW5; by similarity); RPS6KA5, Ribosomal protein S6 kinase alpha-5 (Q5F3L1); MAPK6, Mitogen-activated protein kinase 6 (Q5F3W3); DYRK2, Dual specificity tyrosine-phosphorylation-regulated kinase 2 (Q5ZIU3; by similarity); ULK3, Serine/threonine-protein kinase ULK3 (Q5ZJH6; by similarity); STK4, Serine/threonine-protein kinase 4 (Q5ZJK4; physiological direction left-to-right; by similarity); CSNK1G1, Casein kinase I isoform gamma-1 (Q5ZJS0); CAMK2D, Calcium/calmodulin-dependent protein kinase type II delta chain (Q5ZKI0); CDK9, Cyclin-dependent kinase 9 (Q5ZKN1; physiological direction left-to-right; by similarity); CSNK1E, Casein kinase I isoform epsilon (Q5ZLL1); SGK1, Serine/threonine-protein kinase Sgk1 (Q6U1I9); DSTYK, Dual serine/threonine and tyrosine protein kinase (Q6XUX0); STK40, Serine/threonine-protein kinase 40 (Q7T0B1); CHEK1, Serine/threonine-protein kinase Chk1 (Q8AYC9; by similarity); LIMK1, LIM domain kinase 1 (Q8QFP8; physiological direction left-to-right; by similarity); PRKDC, DNA-dependent protein kinase catalytic subunit (Q8QGX4; by similarity); MAP2K2, Dual specificity mitogen-activated protein kinase kinase 2 (Q90891); TAOK3, Serine/threonine-protein kinase TAO3 (Q9I9E0); SIK2, Serine/threonine-protein kinase SIK2 (Q9IA88; experimental; PMID:11027514)
- Giardia intestinalis (strain ATCC 50803 / WB clone C6) (Giardia lamblia): plk, Serine/threonine-protein kinase PLK (A8BPK8; experimental; PMID:33789729); GL50803_005358, Aurora kinase (E2RTQ7; experimental; PMID:27859890)
- Haloferax volcanii (strain ATCC 29605 / DSM 3757 / JCM 8879 / NBRC 14742 / NCIMB 2012 / VKM B-1768 / DS2) (Halobacterium volcanii): rio1, RIO-type serine/threonine-protein kinase Rio1 (D4GYY1; experimental; PMID:20671954)
- Helicobacter pylori (strain J99 / ATCC 700824) (Campylobacter pylori J99): ctkA, Serine/threonine-protein kinase CtkA (Q9ZKJ5; experimental; PMID:21098302)
